RHEA:65484: hexan-1-ol + hexanoyl-CoA = hexyl hexanoate + CoA

Left side:
- hexan-1-ol: CHEBI:87393; formula C6H14O, charge 0; SMILES CCCCCCO
- hexanoyl-CoA [hexanoyl-CoA(4−)]: CHEBI:62620; formula C27H42N7O17P3S, charge -4; SMILES CCCCCC(=O)SCCNC(=O)CCNC(=O)[C@H](O)C(C)(C)COP(=O)([O-])OP(=O)([O-])OC[C@H]1O[C@@H](n2cnc3c(N)ncnc32)[C@H](O)[C@@H]1OP(=O)([O-])[O-]
Right side:
- hexyl hexanoate: CHEBI:156492; formula C12H24O2, charge 0; SMILES CCCCCCOC(=O)CCCCC
- CoA [coenzyme A(4−)]: CHEBI:57287; formula C21H32N7O16P3S, charge -4; SMILES CC(C)(COP(=O)([O-])OP(=O)([O-])OC[C@H]1O[C@@H](n2cnc3c(N)ncnc32)[C@H](O)[C@@H]1OP(=O)([O-])[O-])[C@@H](O)C(=O)NCCC(=O)NCCS
Reaction SMILES (left to right): CCCCCCO.CCCCCC(=O)SCCNC(=O)CCNC(=O)[C@H](O)C(C)(C)COP(=O)([O-])OP(=O)([O-])OC[C@H]1O[C@@H](N2C=NC3=C2N=CN=C3N)[C@H](O)[C@@H]1OP(=O)([O-])[O-]>>CCCCCCOC(=O)CCCCC.CC(C)(COP(=O)([O-])OP(=O)([O-])OC[C@H]1O[C@@H](N2C=NC3=C2N=CN=C3N)[C@H](O)[C@@H]1OP(=O)([O-])[O-])[C@@H](O)C(=O)NCCC(=O)NCCS
Status: approved, chemically balanced.

Enzymes curated in Swiss-Prot (1 proteins, 1 organisms):
- Malus domestica (Apple) (Pyrus malus): AAT1RGA, Alcohol acyl transferase 1 allele RGa (Q64FJ6; physiological direction left-to-right; experimental; PMID:15955071)

Literature: PMID:19691320, PMID:15955071
